Relations of Homo sapiens SKAP1 in PhosphoSitePlus, through Pathway Commons

SKAP1 has its phosphorylation controlled by FYN [PMID 11909961, 12171928, 16461356].